MNXR131127: glucose-6-phosphatase

Reaction: aldehydo-D-glucose + (2R)-3-phospho-glyceroyl phosphate = D-glucose 6-phosphate + H(+) + (2R)-3-phosphoglycerate
Mass and charge balanced.
EC numbers: 3.1.3.9 (glucose-6-phosphatase)

The same reaction in each source database:
- SABIO-RK 12166: Glucose + 3-Phospho-D-glyceroyl phosphate = Glucose 6-phosphate + 3-Phospho-D-glycerate
